ISL1 (Homo sapiens): relations recorded in PhosphoSitePlus

ISL1 has its phosphorylation controlled by CDK1 [PMID 33962568, 34329593]; MAPK13 [PMID 33962568, 34329593]; MAPK14 [PMID 33962568, 34329593].